D-tagatose 6-phosphate degradation in Streptococcus pneumoniae (strain CGSP14)

Class: Carbohydrate metabolism

Sub-pathway: D-glyceraldehyde 3-phosphate and glycerone phosphate from D-tagatose 6-phosphate
Step 1 of 2: Tagatose-6-phosphate kinase, gene lacC (SPCG_1107), UniProt B2IPT7, EC 2.7.1.144
  D-tagatofuranose 6-phosphate + ATP = D-tagatofuranose 1,6-bisphosphate + ADP + H(+) [RHEA:12420]
  Evidence for the pathway: by sequence model
